Pathway figure: Target-pathway network
Paper: Ginkgo Biloba Leaf Extract Attenuates Atherosclerosis in Streptozotocin-Induced Diabetic ApoE-/- Mice by Inhibiting Endoplasmic Reticulum Stress via Restoration of Autophagy through the mTOR Signaling Pathway. Jinfan Tian, et al. Oxid Med Cell Longev. 2019;2019:8134678. PMC6442448, Figure 2
Automatic matches of the figure's words to Homo sapiens gene names (unchecked): MMP1, PPARD, PPARG, CCNA2, PPARA, RXRA, PTGER3, HTR2A, GRIA2, GSK3B, ADRB2, EGFR, INSR, PDE3A, IL10, TP53, CHRM2, SERPINE1, NOS3, PIK3CG, VEGFA, RELA, IFNG, NOS2, ADRA2A, KDR, TNF, MTOR, CCL2, HSP90AA1, CASP3, PTGS2, MMP9, PTGS1, PLAU, CD40LG, SELE, MMP3, NCF1

Caption: Target-pathway network. The blue nodes indicate 79 targets for atherosclerosis. The orange nodes indicate the corresponding pathways obtained in the DAVID database, and the yellow node indicates mTOR signaling. The lines indicate the interaction between these targets and signaling pathways.
